Enolase (gene ENO, UniProt A1AEW7, HMDBP13213); also called 2-phospho-D-glycerate hydro-lyase, 2-phosphoglycerate dehydratase

Organism: Escherichia coli APEC O1
EC: 4.2.1.11
Specific function: Catalyzes the reversible conversion of 2-phosphoglycerate into phosphoenolpyruvate. It is essential for the degradation of carbohydrates via glycolysis.
Domains: Enolase_C (PF00113), Enolase_N (PF03952)

Pathways
Biosynthesis of amino acids (map01230); Biosynthesis of secondary metabolites (map01110); Carbon metabolism (map01200); glycolysis; Glycolysis / Gluconeogenesis (map00010); Methane metabolism (map00680); Microbial metabolism in diverse environments (map01120); RNA degradation (map03018)

Gene Ontology
Biological process: glycolysis
Cellular component: cell surface; extracellular region; phosphopyruvate hydratase complex
Molecular function: magnesium ion binding; phosphopyruvate hydratase activity

References
PMID 17293413